MNXR123594: cis,cis-delta9,27-3-oxo-C46:2-[acyl-carrier protein] synthase

Reaction: a cis,cis-delta7,25-C44:2-[acp] (MNXM11057) + H(+) (MNXM1) + a malonyl-[acp] (MNXM731939) = a cis,cis-delta9,27-3-oxo-C46:2-[acp] (MNXM11062) + CO2 (MNXM13) + a soluble [acyl-carrier protein] (MNXM740695)
Mass and charge balanced.
Compounds:
- a cis,cis-delta7,25-C44:2-[acp] (MNXM11057; metacycM:cis-cis-D7-25-C44-2-ACPs), C58H107N3O9PS*2, charge -1, SMILES [*]N[C@@H](COP(=O)([O-])OCC(C)(C)[C@@H](O)C(=O)NCCC(=O)NCCSC(=O)CCCCC/C=C\CCCCCCCCCCCCCCCC/C=C\CCCCCCCCCCCCCCCCCC)C([*])=O
- H(+) (MNXM1; mnx:PROTON), H, charge 1, SMILES [H+]
- a malonyl-[acp] (MNXM731939; metacycM:MALONYL-ACP), C17H26N3O11PS*2, charge -2, SMILES [*]N[C@@H](COP(=O)([O-])OCC(C)(C)[C@@H](O)C(=O)NCCC(=O)NCCSC(=O)CC(=O)[O-])C([*])=O
- a cis,cis-delta9,27-3-oxo-C46:2-[acp] (MNXM11062; metacycM:cis-cis-D9-27-3-oxo-C46-2-ACPs), C60H109N3O10PS*2, charge -1, SMILES [*]N[C@@H](COP(=O)([O-])OCC(C)(C)[C@@H](O)C(=O)NCCC(=O)NCCSC(=O)CC(=O)CCCCC/C=C\CCCCCCCCCCCCCCCC/C=C\CCCCCCCCCCCCCCCCCC)C([*])=O
- CO2 (MNXM13; chebi:16526), CO2, charge 0, SMILES O=C=O
- a soluble [acyl-carrier protein] (MNXM740695; metacycM:ACP), C14H25N3O8PS*2, charge -1, SMILES [*]N[C@@H](COP(=O)([O-])OCC(C)(C)[C@@H](O)C(=O)NCCC(=O)NCCS)C([*])=O
EC numbers: 2.3.1.294 (meromycolic acid 3-oxoacyl-(acyl carrier protein) synthase II)

The same reaction in each source database:
- MetaCyc RXN1G-557 (cis,cis-delta9,27-3-oxo-C46:2-[acyl-carrier protein] synthase): a cis,cis-delta7,25-C44:2-[acp] + a malonyl-[acp] + H+ => a cis,cis-delta9,27-3-oxo-C46:2-[acp] + a soluble [acyl-carrier protein] + CO2
